Organism: Rattus norvegicus
Source: CORUM
Purification: reverse phase chromatography
Reference: PMID 8244996

Subunits (3):
- Eloc (elongin C): Transcription elongation factor B polypeptide 1
- Eloa (elongin A): Transcription elongation factor B polypeptide 3
- Elob (elongin B): Transcription elongation factor B polypeptide 2

Complex: Elongin (SIII) complex
The elongin (SIII) complex strongly stimulates the rate of elongation by RNA polymerase II by suppressing transient pausing by polymerase at many sites along the DNA. In mammals, elongin is a trimeric complex. Elongin A is the catalytic subunit. Elongins B and C form a binary complex that is capable of enhancing the transcriptional activity of elongin A.
Functions: DNA-templated transcription, elongation; positive regulation of transcription, DNA-templated; positive regulation of catalytic activity; nucleus
